Breast Cancer Stem Cells: Multiple Capacities in Tumor Metastasis
Breast Cancer Stem Cells: Multiple Capacities in Tumor Metastasis. Shao-Qing Geng, et al. Cancer Lett. ;349(1):1-7. PMC4177877, F3

An anti-CD47 antibody inhibits the CD47-SIRPα interaction, leading to macrophage phagocytosis of BCSCs. The anti-CD47 antibody is shown to eliminate BCSCs via antibody Fc-dependent mechanisms involving NK cell-mediated ADCC or CDC. In addition, anti-CD47 treatment may lead to phagocytic uptake of BCSCs by dendritic cells, resulting in antigen presentation to CD8+T and CD4+T cells and enhancing an anti-cancer adaptive immune response.

Possible Homo sapiens genes, matched automatically to the figure's text: CD4, CD47, SIRPA
Possible Mus musculus genes, matched automatically to the figure's text: Cd4, Cd47, Sirpa
